Pathway figure: Model illustrating the signaling pathway through which Brk participates in EGF-induced cell migration and invasion
Paper: Brk Activates Rac1 and Promotes Cell Migration and Invasion by Phosphorylating Paxillin. Hsin-Yi Chen, et al. Mol Cell Biol. 2004 Dec;24(24):10558-10572. PMC533963, F11
Candidate Homo sapiens genes, from OCR of the figure and alias matching: EGF, EGFR, CRKL, RAC1
